# tyrR regulon

Organism: Escherichia coli K-12 MG1655
Source: CoryneRegNet 7

Activated targets (2):
- mtr (b3161), tryptophan:H(+) symporter Mtr: site TGTTCAGCGATGATTACG and TGTATATATTATTTTACA, experimental (RegulonDB)
- folA (b0048), dihydrofolate reductase: site CGTAAATCACACTTTACA and TGTAATGCGGCGAGTCCA, experimental (RegulonDB)

Repressed targets (10):
Operon starting at b2601
  - aroF (b2601), 3-deoxy-7-phosphoheptulonate synthase, Tyr-sensitive: site AGTAAAGTTTTCAATCCA and CGTACATTTTTATTTACA and TGTATAGATAAATTTACA, experimental (RegulonDB)
  - tyrA (b2600), fused chorismate mutase/prephenate dehydrogenase: experimental (RegulonDB)
- aroG (b0754), 3-deoxy-7-phosphoheptulonate synthase, Phe-sensitive: site GTGTAAAACCCCGTTTAC, experimental (RegulonDB)
- tyrB (b4054), tyrosine aminotransferase: site TGTTTCAAAAAGTTGACG and CGTAAACCTGGAGAACCA, experimental (RegulonDB)
Operon starting at b1321
  - tyrR (b1323), DNA-binding transcriptional dual regulator TyrR: site TGTCAATGATTGTTGACA and TGACCGGATATCTTTACG, experimental (RegulonDB)
Operon starting at b0388
  - yaiA (b0389), protein YaiA: experimental (RegulonDB)
  - aroL (b0388), shikimate kinase 2: site TAATTTATTATTTACACT and TGAGATTTTCACTTTAAG and GGAATTTTTTCTTTACAA, experimental (RegulonDB)
  - aroM (b0390), protein AroM: experimental (RegulonDB)
- tyrP (b1907), tyrosine:H(+) symporter: site TGTAACGTCGGTTTGACG, experimental (RegulonDB); site TGTACATTTATATTTACA, experimental (RegulonDB)
- aroP (b0112), aromatic amino acid:H(+) symporter AroP: site GTAAGTTTGCAATTCCGT and GTATTAATTTGTTTACAT, experimental (RegulonDB)

Regulator gene: b1323, DNA-binding transcriptional dual regulator TyrR
